MNXR134302: reaction in the MetaNetX namespace

Reaction: all-trans-retinal (MNXM1364167) = Iodopsin (MNXM734357)
Not balanced or not checked.
Compounds:
- all-trans-retinal (MNXM1364167; chebi:17898), C20H28O, charge 0, SMILES CC1=C(/C=C/C(C)=C/C=C/C(C)=C/C=O)C(C)(C)CCC1
- Iodopsin (MNXM734357; seedM:cpd03513), C20H28*, charge 0, SMILES [*]=C/C=C(C)/C=C\C=C(C)\C=C\C1=C(C)CCCC1(C)C

The same reaction in each source database:
- ModelSEED rxn01534: Retinal = Iodopsin
